octanoic acid
Solenopsis invicta, Comparative Toxicogenomics Database, MeSH C031492

Octanoic acid results in increased activity of protein:
- HSTRPA (PMID 29445768)

Interactions in context:
- [octanoic acid results in increased activity of HSTRPA protein] which results in increased uptake of Calcium (PMID 29445768)

Effects on cell and tissue processes:
- [[octanoic acid results in increased activity of HSTRPA protein] which results in increased detection of chemical stimulus involved in sensory perception of pain] which results in increased behavioral response to chemical pain, in Body Regions (PMID 29445768)
- [octanoic acid results in increased activity of HSTRPA protein] which results in increased detection of chemical stimulus involved in sensory perception of pain, in Body Regions (PMID 29445768)
